Reaction: UDPglucuronate + Serotonin <-> UDP + Serotonin beta-D-glucuronoside (SABIO-RK)

Homo sapiens: glucuronosyltransferase (EC 2.4.1.17), UGT1A6 (P19224). Source: Validation of serotonin (5-hydroxtryptamine) as an in vitro substrate probe for human UDP-glucuronosyltransferase (UGT) 1A6 (PMID 12485962).
  - UDPglucuronate + Serotonin => Serotonin beta-D-glucuronoside + UDP; tissue liver; rate law Michaelis-Menten; pH 7.5, 37 °C; concentration(Serotonin) 0.0002 to 0.04 M, concentration(unknown compound) 0.05 to 0.8 mg/ml, concentration(UDPglucuronate) 0.02 M, Km(Serotonin) 0.0067 ± 0.0002 M, Vmax 7.167e-08 mol s^-1 g^-1
  - UDPglucuronate + Serotonin => Serotonin beta-D-glucuronoside + UDP; tissue liver; rate law Michaelis-Menten; pH 7.5, 37 °C; concentration(UDPglucuronate) 0.02 M, Km(Serotonin) 0.0068 ± 0.0004 M, concentration(Serotonin) 0.0002 to 0.04 M, concentration(unknown compound) 0.05 to 0.8 mg/ml, Vmax 1.033e-08 ± 1.667e-10 mol s^-1 g^-1
  - Serotonin + UDPglucuronate => UDP + Serotonin beta-D-glucuronoside; tissue liver; rate law Michaelis-Menten; pH 7.5, 37 °C; concentration(UDPglucuronate) 0.02 M, Vmax 1.133e-07 ± 1.667e-09 mol s^-1 g^-1, concentration(unknown compound) 0.05 to 0.8 mg/ml, concentration(Serotonin) 0.0002 to 0.04 M, Km(Serotonin) 0.0052 ± 0.0003 M
  - Serotonin + UDPglucuronate => Serotonin beta-D-glucuronoside + UDP; tissue liver; rate law Michaelis-Menten; pH 7.5, 37 °C; Vmax 7.233e-07 ± 6.667e-09 mol s^-1 g^-1, concentration(Serotonin) 0.0002 to 0.04 M, concentration(unknown compound) 0.05 to 0.8 mg/ml, Km(Serotonin) 0.0088 ± 0.0003 M, concentration(UDPglucuronate) 0.02 M
  - UDPglucuronate + Serotonin => Serotonin beta-D-glucuronoside + UDP; tissue liver; rate law Michaelis-Menten; pH 7.5, 37 °C; concentration(Serotonin) 0.0002 to 0.04 M, concentration(UDPglucuronate) 0.02 M, Vmax 2.933e-07 ± 1.833e-08 mol s^-1 g^-1, Km(Serotonin) 0.0057 ± 0.0013 M, concentration(unknown compound) 0.05 to 0.8 mg/ml
  - Serotonin + UDPglucuronate => UDP + Serotonin beta-D-glucuronoside; tissue liver; rate law Michaelis-Menten; pH 7.5, 37 °C; concentration(Serotonin) 0.0002 to 0.04 M, concentration(unknown compound) 0.05 to 0.8 mg/ml, Vmax 8.55e-07 ± 3.5e-08 mol s^-1 g^-1, Km(Serotonin) 0.0061 ± 0.0008 M, concentration(UDPglucuronate) 0.02 M
  - Serotonin + UDPglucuronate => Serotonin beta-D-glucuronoside + UDP; tissue liver; rate law Michaelis-Menten; pH 7.5, 37 °C; Vmax 4.067e-07 ± 1e-08 mol s^-1 g^-1, Km(Serotonin) 0.0062 ± 0.0005 M, concentration(UDPglucuronate) 0.02 M, concentration(unknown compound) 0.05 to 0.8 mg/ml, concentration(Serotonin) 0.0002 to 0.04 M
  - Serotonin + UDPglucuronate => UDP + Serotonin beta-D-glucuronoside; tissue kidney; rate law Michaelis-Menten; pH 7.5, 37 °C; Km(Serotonin) 0.0065 ± 0.0009 M, Vmax 1.467e-07 ± 6.667e-09 mol s^-1 g^-1, concentration(unknown compound) 0.05 to 0.8 mg/ml, concentration(UDPglucuronate) 0.02 M, concentration(Serotonin) 0.0002 to 0.04 M
  - Serotonin + UDPglucuronate => Serotonin beta-D-glucuronoside + UDP; tissue lung; rate law Michaelis-Menten; pH 7.5, 37 °C; Vmax 5e-10 mol s^-1 g^-1, Km(Serotonin) 0.0049 ± 0.0033 M, concentration(UDPglucuronate) 0.02 M, concentration(unknown compound) 0.05 to 0.8 mg/ml, concentration(Serotonin) 0.0002 to 0.04 M
  - UDPglucuronate + Serotonin => Serotonin beta-D-glucuronoside + UDP; tissue intestine; rate law Michaelis-Menten; pH 7.5, 37 °C; Km(Serotonin) 0.0124 ± 0.002 M, concentration(Serotonin) 0.0002 to 0.04 M, concentration(unknown compound) 0.05 to 0.8 mg/ml, Vmax 3.667e-09 mol s^-1 g^-1, concentration(UDPglucuronate) 0.02 M
  - UDPglucuronate + Serotonin => Serotonin beta-D-glucuronoside + UDP; rate law Michaelis-Menten; recombinant; pH 7.5, 37 °C; concentration(Serotonin) 0.0002 to 0.04 M, Km(Serotonin) 0.005 ± 0.0004 M, Vmax 7.5e-08 ± 1.667e-09 mol s^-1 g^-1, concentration(unknown compound) 0.05 to 0.8 mg/ml, concentration(UDPglucuronate) 0.02 M